A compound

Properties
  Formula: C6H12O6
  Exact mass: 180.0634
  Mol weight: 180.16

Reactions
  ATP + this compound <=> ADP + alpha-D-Galactose 1-phosphate (R01092, EC 2.7.1.6)
  D-Galactose <=> this compound (R10619, EC 5.1.3.3)

Pathways
  Galactose metabolism (map00052)
  Amino sugar and nucleotide sugar metabolism (map00520)
  Metabolic pathways (map01100)
  Biosynthesis of nucleotide sugars (map01250)

Modules
  UDP-Gal biosynthesis, Gal => UDP-Gal (M00554)
  Galactose degradation, Leloir pathway, galactose => alpha-D-glucose-1P (M00632)

This compound is alpha-D-Galactose.
KEGG compound C00984

Comment
  D-Galactose
  Same as: D04291

Cross-references
  CAS: 3646-73-9
  PubChem: 4231
  ChEBI: 28061
  KNApSAcK: C00001119
  PDB-CCD: GLA[PDBj]
  J-GLOBAL: J292.885J
